Pathway figure: Targeting the Apoptosis Pathway in Hematologic Malignancies
Paper: Targeting the Apoptosis Pathway in Hematologic Malignancies. Shadia Zaman, et al. Leuk Lymphoma. ;55(9):1980-1992. PMC4152229, F1
Candidate Homo sapiens genes, from OCR of the figure and alias matching: DIABLO, CFLAR, APAF1, BAX, TNFRSF10A, TNFRSF1B, TNFRSF10D, FAS, TNFRSF1A, BCL2, TNFRSF10C, TNFRSF10B, BID

Caption: There are two apoptosis pathways, intrinsic and extrinsic. The intrinsic pathway is activated by cellular stress. When activated, the BH3-only proteins inhibit antiapoptotic BCL-2 proteins and induce BAK/BAX oligomerization and permeabilization of the mitochondria and release of cytochrome c and SMAC/DIABLO. Cytochrome c forms a complex with caspase-9 and APAF-1, leading to activation of caspase-9. Caspase-9 activates the executioner caspases (caspase-3, −6, and −7) and induces cell death. The extrinsic pathway is activated by death signals mediated by death ligands. The death ligand activates the death receptor, which forms a complex called the death-inducing signaling complex (DISC) and sends a signal to activate caspase-8 and −10. Caspase-8 and −10 activate caspase-3. In some cells, the extrinsic pathway crosstalks with the intrinsic pathway through caspase-8–mediated truncation of BID to tBID. tBID activates BAK/BAX oligomerization and induces apoptosis through the mitochondrial pathway.
